Organism: Mycobacterium bovis (strain ATCC BAA-935 / AF2122/97)

Sub-pathway: (S)-dihydroorotate from bicarbonate
Step 1 of 3: Carbamoyl phosphate synthase small chain, gene carA (BQ2027_MB1418), UniProt Q7U055, EC 6.3.5.5
  hydrogencarbonate + L-glutamine + 2 ATP + H2O = carbamoyl phosphate + L-glutamate + 2 ADP + phosphate + 2 H(+) [RHEA:18633]
  L-glutamine + H2O = L-glutamate + NH4(+) [RHEA:15889]
  Function: Small subunit of the glutamine-dependent carbamoyl phosphate synthetase (CPSase). CPSase catalyzes the formation of carbamoyl phosphate from the ammonia moiety of glutamine, carbonate, and phosphate donated by ATP, constituting the first step of 2 biosynthetic pathways, one leading to arginine and/or urea and the other to pyrimidine nucleotides. The small subunit (glutamine amidotransferase) binds and cleaves glutamine to supply the large subunit with the substrate ammonia.
  Evidence for the pathway: by sequence model
Step 1 of 3: Carbamoyl phosphate synthase large chain, gene carB (BQ2027_MB1419), UniProt Q7U054, EC 6.3.4.16, 6.3.5.5
  hydrogencarbonate + L-glutamine + 2 ATP + H2O = carbamoyl phosphate + L-glutamate + 2 ADP + phosphate + 2 H(+) [RHEA:18633]
  hydrogencarbonate + NH4(+) + 2 ATP = carbamoyl phosphate + 2 ADP + phosphate + 2 H(+) [RHEA:18029]
  Cofactors: Mg(2+), Mn(2+)
  Function: Large subunit of the glutamine-dependent carbamoyl phosphate synthetase (CPSase). CPSase catalyzes the formation of carbamoyl phosphate from the ammonia moiety of glutamine, carbonate, and phosphate donated by ATP, constituting the first step of 2 biosynthetic pathways, one leading to arginine and/or urea and the other to pyrimidine nucleotides. The large subunit (synthetase) binds the substrates ammonia (free or transferred from glutamine from the small subunit), hydrogencarbonate and ATP and carries out an ATP-coupled ligase reaction, activating hydrogencarbonate by forming carboxy phosphate which reacts with ammonia to form carbamoyl phosphate.
  Evidence for the pathway: by sequence model
Step 2 of 3: Aspartate carbamoyltransferase catalytic subunit, gene pyrB (BQ2027_MB1415), UniProt P65614, EC 2.1.3.2
  carbamoyl phosphate + L-aspartate = N-carbamoyl-L-aspartate + phosphate + H(+) [RHEA:20013]
  Evidence for the pathway: by sequence model
Step 3 of 3: Dihydroorotase, gene pyrC (BQ2027_MB1416), UniProt Q7U057, EC 3.5.2.3
  (S)-dihydroorotate + H2O = N-carbamoyl-L-aspartate + H(+) [RHEA:24296]
  Cofactors: Zn(2+)
  Evidence for the pathway: by sequence model

Sub-pathway: orotate from (S)-dihydroorotate (quinone route)
Step 1 of 1: Dihydroorotate dehydrogenase (quinone), gene pyrD (BQ2027_MB2163), UniProt P65909, EC 1.3.5.2
  (S)-dihydroorotate + a quinone = orotate + a quinol [RHEA:30187]
  Cofactors: FMN
  Location: Cell membrane; Peripheral membrane protein

Sub-pathway: UMP from orotate
Step 1 of 2: Orotate phosphoribosyltransferase, gene pyrE (BQ2027_MB0389C), UniProt P0A5U1, EC 2.4.2.10
  orotidine 5'-phosphate + diphosphate = orotate + 5-phospho-alpha-D-ribose 1-diphosphate [RHEA:10380]
  Cofactors: Mg(2+)
  Function: Catalyzes the transfer of a ribosyl phosphate group from 5-phosphoribose 1-diphosphate to orotate, leading to the formation of orotidine monophosphate (OMP).
  Evidence for the pathway: by sequence model
Step 2 of 2: Orotidine 5'-phosphate decarboxylase, gene pyrF (BQ2027_MB1420), UniProt P0A5M7, EC 4.1.1.23
  orotidine 5'-phosphate + H(+) = UMP + CO2 [RHEA:11596]

Pathway: UMP biosynthesis via de novo pathway (pyrimidine metabolism) in Mycobacterium bovis (strain ATCC BAA-935 / AF2122/97).
